PHC2: innate immunity interactions
Curated in InnateDB. Organism: Homo sapiens.

- EED interacts with PHC2 (physical association). anti bait coimmunoprecipitation, epithelial cell, prostate gland, PMID 24457600; affinity chromatography technology, PMID 24457600
- MCRS1 interacts with PHC2 (physical association). pull down, T cell, embryonic kidney cell line, PMID 16189514; affinity chromatography technology, PMID 16189514
- PHC2 interacts with BMI1 (physical association). affinity chromatography technology, PMID 19636380; affinity chromatography technology, PMID 16751658; affinity chromatography technology, PMID 9121482; affinity chromatography technology, PMID 22325352; coimmunoprecipitation, epithelial cell, prostate gland, PMID 24457600; affinity chromatography technology, PMID 24457600; two hybrid, PMID 25416956
- PHC2 interacts with BYSL (physical association). two hybrid, PMID 21516116; two hybrid, PMID 25416956
- PHC2 interacts with PLK1 (physical association). coimmunoprecipitation, epithelial cell, embryonic kidney cell line, PMID 21988832; affinity chromatography technology, PMID 21988832
- RNF2 interacts with PHC2 (physical association). affinity chromatography technology, PMID 15563468; affinity chromatography technology, PMID 22325352; anti bait coimmunoprecipitation, epithelial cell, prostate gland, PMID 24457600; affinity chromatography technology, PMID 24457600